Glycolysis in Marinomonas sp. (strain MWYL1)

Class: Carbohydrate degradation

Sub-pathway: D-glyceraldehyde 3-phosphate and glycerone phosphate from D-glucose
Step 2 of 4: Glucose-6-phosphate isomerase, gene pgi (Mmwyl1_4018), UniProt A6W2I5, EC 5.3.1.9
  alpha-D-glucose 6-phosphate = beta-D-fructose 6-phosphate [RHEA:11816]
  Location: Cytoplasm
  Evidence for the pathway: by sequence model

Sub-pathway: pyruvate from D-glyceraldehyde 3-phosphate
Step 2 of 5: Phosphoglycerate kinase, gene pgk (Mmwyl1_4317), UniProt A6W3D3, EC 2.7.2.3
  (2R)-3-phosphoglycerate + ATP = (2R)-3-phospho-glyceroyl phosphate + ADP [RHEA:14801]
  Location: Cytoplasm
  Evidence for the pathway: by sequence model
Step 4 of 5: Enolase, gene eno (Mmwyl1_1299), UniProt A6VUU9, EC 4.2.1.11
  (2R)-2-phosphoglycerate = phosphoenolpyruvate + H2O [RHEA:10164]
  Cofactors: Mg(2+)
  Location: Cytoplasm. Secreted. Cell surface
  Evidence for the pathway: by sequence model
